Pathway: osmoregulated periplasmic glucan (OPG) biosynthesis
Organism: Escherichia coli (strain SMS-3-5 / SECEC)

Class: Glycan metabolism

Member: Phosphoglycerol transferase I, gene mdoB (EcSMS35_4904), UniProt B1LEG3, EC 2.7.8.20
  a phosphatidylglycerol + a membrane-derived-oligosaccharide D-glucose = a 1,2-diacyl-sn-glycerol + a membrane-derived-oligosaccharide 6-(glycerophospho)-D-glucose.
  Location: Cell inner membrane; Multi-pass membrane protein
  Function: Transfers a phosphoglycerol residue from phosphatidylglycerol to the membrane-bound nascent glucan backbones.
  Evidence for the pathway: by sequence model
Member: Glucans biosynthesis protein C, gene mdoC (EcSMS35_2084), UniProt B1LIW5, EC 2.1.-.-
  Location: Cell membrane; Multi-pass membrane protein
  Function: Necessary for the succinyl substitution of periplasmic glucans. Could catalyze the transfer of succinyl residues from the cytoplasmic side of the membrane to the nascent glucan backbones on the periplasmic side of the membrane.
  Evidence for the pathway: by sequence model
Member: Glucans biosynthesis protein G, gene mdoG (EcSMS35_2081), UniProt B1LIW2
  Location: Periplasm
  Function: Involved in the biosynthesis of osmoregulated periplasmic glucans (OPGs).
  Evidence for the pathway: by sequence model
